MNXR176309: RXN-12203.c

Reaction: ATP (MNXM3) + Starch (MNXM725912) + H2O (WATER) = a 6-phosphogluco-amylopectin (MNXM5573) + AMP (MNXM728294) + phosphate (MNXM9)
Not balanced or not checked.
Compounds:
- ATP (MNXM3; chebi:30616), C10H12N5O13P3, charge -4, SMILES NC1=NC=NC2=C1N=CN2[C@@H]1O[C@H](COP(=O)([O-])OP(=O)([O-])OP(=O)([O-])[O-])[C@@H](O)[C@H]1O
- Starch (MNXM725912; seedM:cpd28193)
- H2O (WATER; mnx:WATER), H2O, charge 0, SMILES [H]O[H]
- a 6-phosphogluco-amylopectin (MNXM5573; metacycM:6-Phosphogluco-Amylopectins)
- AMP (MNXM728294; chebi:456215), C10H12N5O7P, charge -2, SMILES NC1=NC=NC2=C1N=CN2[C@@H]1O[C@H](COP(=O)([O-])[O-])[C@@H](O)[C@H]1O
- phosphate (MNXM9; chebi:43474), HO4P, charge -2, SMILES [H]OP(=O)([O-])[O-]
EC numbers: 2.7.9.4 (alpha-glucan, water dikinase)

The same reaction in each source database:
- ModelSEED rxn22524 (RXN-12203.c): H2O + ATP + Starch = Phosphate + AMP + 6-Phosphogluco-Amylopectins
- ModelSEED rxn22525 (RXN-12203.d): H2O + ATP + Starch = Phosphate + AMP + 6-Phosphogluco-Amylopectins
